GRB2 (growth factor receptor bound protein 2)
Homo sapiens, PhosphoSitePlus regulatory sites

Protein type: Adaptor/scaffold; Cell development/differentiation; Motility/polarity/chemotaxis
UniProt: P62993

Modified sites with a known effect (5):
- Y7 phosphorylation: _MEAIAKyDFKATAD | domain SH3_1 | process: cell growth, altered | note: regulates cell proliferation | PMID 19273609
- Y37 phosphorylation: EECDQNWyKAELNGK | domain SH3_1 | process: cell growth, altered | note: regulates cell proliferation | PMID 19273609
- Y52 phosphorylation: DGFIPKNyIEMKPHP | process: cell growth, altered | note: regulates cell proliferation | PMID 19273609
- Y160 phosphorylation: QVPQQPTyVQALFDF | function: molecular association, regulation; protein conformation | process: cell growth, inhibited; cell growth, induced; signaling pathway regulation | protein binding: GRB2 (disrupted); EGFR (disrupted) | PMID 26103942; 33795832; 35507881; 36163549
- Y209 phosphorylation: TGMFPRNyVTPVNRN | function: molecular association, regulation | process: cell growth, induced; cell growth, altered | protein binding: SOS1 (disrupted) | PMID 11726515; 19273609; 36163549
